BMP8B
Organism: Homo sapiens
Identifier: P34820
Protein name: Bone morphogenetic protein 8B

Regulation collected from pathway and interaction resources:
1. Signalling regulators without a cited paper, each inhibits BMP8B: BMP3, LEFTY1, LEFTY2 [CellChatDB-cofactors]; CHRD, NOG [CellChatDB-cofactors, KEGG-MEDICUS, Wang]; GREM1, GREM2, NBL1 [CellChatDB-cofactors, KEGG-MEDICUS]
2. Signalling regulators without a cited paper, each activates BMP8B: GLI1, GLI2, GLI3 [Wang]
3. AR (Androgen receptor) regulates transcription of BMP8B [HTRIdb; PMID 20610535]
4. Binding partners, no direction known: ABL1 [DOMINO, SPIKE; PMID 17474147]; FYN [DOMINO, SPIKE; PMID 17474147]

Intercellular roles and location: extracellular, ligand, secreted
SignaLink pathways: TGF